Pathway figure: Multibody cofactor and substrate molecular recognition in the myo-inositol monophosphatase enzyme
Paper: Multibody cofactor and substrate molecular recognition in the myo-inositol monophosphatase enzyme. Noelia Ferruz, et al. Sci Rep. 2016;6:30275. PMC4954947, F1

Caption: Phospholipase C, activated by G-protein-coupled receptors, hydrolyzes phosphatidylinositol 4,5 biphosphate (PIP2) to produce the two secondary messengers diacylglycerol (DAG) and inositol 1,4,5-triphosphate (IP3), which activate cellular responses. DAG is phosphorylated to give phosphatidic acid (PA) and then ligated to a cytidine giving cytidine monophosphorylphosphatidate (CMP-PA). The latter can be attached to a myo-inositol molecule and form phosphatidylinositol (PI) which can be then converted to PIP2. IP3 then undergoes a series of hydrolysis to generate inositol monophosphates, from which the final hydrolysis of myo-inositol monophosphate (IP) to inositol and inorganic phosphate (Pi) is catalyzed by myo-inositol monophosphatase (IMPase). Released free inositol (I) is then recycled into PIP2. IMPase is also involved in the de novo synthesis of inositol by converting glucose-6-phosphate into IP.
